Curated chemical-gene interactions, Comparative Toxicogenomics Database
Organism: organism not stated

The compound results in decreased activity of protein:
- HMOX1 (PMID 21827494)

Interactions in context:
- 3-(4-Amino-5-cyclopropylpyrimidine-2-yl)-1-(2-fluorobenzyl)-1H-pyrazolo(3,4-b)pyridine promotes the reaction [the compound results in increased activity of [GUCY1A1 protein binds to GUCY1B1 protein]] (PMID 15878710)
- the compound results in increased activity of [GUCY1A1 protein binds to GUCY1B1 protein] (PMID 15878710)
- the compound inhibits the reaction [INS protein results in increased expression of HIF1A protein] (PMID 23624237)
- the compound inhibits the reaction [Oxygen deficiency results in increased expression of HIF1A protein] (PMID 23624237)

Compound: protoporphyrin IX (MeSH C028025)
